Reaction: NADH (MNXM10) + 2 H(+) (MNXM1) + O2 (MNXM735438) + phenazine-1-carboxylate (MNXM9013) = 2-hydroxyphenazine-1-carboxylic acid (MNXM1372619) + NAD(+) (MNXM8) + H2O (WATER)
Mass and charge balanced.
Compounds:
- NADH (MNXM10; chebi:57945), C21H27N7O14P2, charge -2, SMILES NC(=O)C1=CN([C@@H]2O[C@H](COP(=O)([O-])OP(=O)([O-])OC[C@H]3O[C@@H](N4C=NC5=C4N=CN=C5N)[C@H](O)[C@@H]3O)[C@@H](O)[C@H]2O)C=CC1
- H(+) (MNXM1; mnx:PROTON), H, charge 1, SMILES [H+]
- O2 (MNXM735438; chebi:15379), O2, charge 0, SMILES O=O
- phenazine-1-carboxylate (MNXM9013; chebi:62248), C13H7N2O2, charge -1, SMILES O=C([O-])C1=C2N=C3C=CC=CC3=NC2=CC=C1
- 2-hydroxyphenazine-1-carboxylic acid (MNXM1372619; chebi:198277), C13H8N2O3, charge 0, SMILES O=C(O)C1=C2N=C3C=CC=CC3=NC2=CC=C1O
- NAD(+) (MNXM8; chebi:57540), C21H26N7O14P2, charge -1, SMILES NC(=O)C1=CC=C[N+]([C@@H]2O[C@H](COP(=O)([O-])OP(=O)([O-])OC[C@H]3O[C@@H](N4C=NC5=C4N=CN=C5N)[C@H](O)[C@@H]3O)[C@@H](O)[C@H]2O)=C1
- H2O (WATER; mnx:WATER), H2O, charge 0, SMILES [H]O[H]

The same reaction in each source database:
- ModelSEED: NADH + O2 + H+ + phenazine-1-carboxylic acid = H2O + NAD + 1-phenazinecarboxylic acid, 2-hydroxy

Names: RXN-9065.c.metaexp.NAD_NADH

Source identifiers: ModelSEED rxn37405
MetaNetX MNXR182333
